Atazanavir Predicted Metabolism Pathway (SMP0174794, PW176472)

Organism: Homo sapiens
Category: Metabolic

Summary:
Metabolites of Atazanavir are predicted with biotransformer.

Proteins:
Cytochrome P450 3A4 (CYP3A4, P08684)

Compounds and other labels in the diagram:
Atazanavir; Liver

References:
PMID 35536252, PMID 11181494, PMID 3460094, PMID 3267210